# PRB2
Organism: Homo sapiens
Identifier: P02812
Protein name: Basic salivary proline-rich protein 2

Regulation collected from pathway and interaction resources:
1. E2F4 (Transcription factor E2F4) regulates transcription of PRB2 [HTRIdb; PMID 17531812]
2. Small molecules without a cited paper, each acts on PRB2: 11556711, 387447, 60750 [CancerDrugsDB]

Intercellular roles and location: ecm, secreted